A human disease entry

Genes:
(PSS1) CDSN (corneodesmosin)
(PSS2) TGM5 (transglutaminase 5)
(PSS3) CHST8 (carbohydrate sulfotransferase 8)
(PSS4) CSTA (cystatin A)
(PSS5) SERPINB8 (serpin family B member 8)
(PSS6) FLG2 (filaggrin 2)
(PLACK) CAST (calpastatin)

Pathways:
Cornified envelope formation (hsa04382)

Networks:
Cornified envelope formation (nt06545)

Name of this disease: Peeling skin syndrome
KEGG disease H00737
Category: Congenital malformation

Peeling skin syndrome (PSS) is a group of rare autosomal recessive disorders characterized by superficial detachment of the epidermal corneal layers. PSS can be divided into two main types, acral PSS (APSS) and generalized PSS. APSS involves the palmar, plantar and dorsal surfaces of hands and feet. Generalized PSS can be further divided into the non-inflammatory (type A) and the inflammatory (type B) forms. Several underlying genetic causes of PSS have been identified.

Subgroups:
Peeling skin with leukonychia, acral punctate keratoses, cheilitis, and knuckle pads (PLACK)

Classification:
Human diseases in ICD-11 classification > 14 Diseases of the skin > Genetic or developmental disorders affecting the skin > EC20  Genetic disorders of keratinisation
Pathway-based classification of diseases > Cellular process > nt06545  Cornified envelope formation

Cross-references:
ICD-11: EC20.1
MeSH: C564818 C536316
OMIM: 270300 609796 616265 607936 617115 618084 616295

References:
Oji V and Traupe H. Ichthyoses: differential diagnosis and molecular genetics. Eur J Dermatol 16:349-59 (2006) PMID:16935789 [description, gene]
Pavlovic S et al. Acral peeling skin syndrome: a clinically and genetically heterogeneous disorder. Pediatr Dermatol 29:258-63 (2012) PMID:22066523 [description, gene]
Hashimoto K et al. Acral peeling skin syndrome. J Am Acad Dermatol 43:1112-9 (2000) PMID:11100033 [description]
Israeli S et al. Inflammatory peeling skin syndrome caused by a mutation in CDSN encoding corneodesmosin. J Invest Dermatol 131:779-81 (2011) PMID:21191406 [PSS1]
Cassidy AJ et al. A homozygous missense mutation in TGM5 abolishes epidermal transglutaminase 5 activity and causes acral peeling skin syndrome. Am J Hum Genet 77:909-17 (2005) PMID:16380904 [PSS2]
Cabral RM et al. Whole-exome sequencing in a single proband reveals a mutation in the CHST8 gene in autosomal recessive peeling skin syndrome. Genomics 99:202-8 (2012) PMID:22289416 [PSS3]
Krunic AL et al. Acral peeling skin syndrome resulting from a homozygous nonsense mutation in the CSTA gene encoding cystatin A. Pediatr Dermatol 30:e87-8 (2013) PMID:23534700 [PSS4]
Pigors M et al. Loss-of-Function Mutations in SERPINB8 Linked to Exfoliative Ichthyosis with Impaired Mechanical Stability of Intercellular Adhesions. Am J Hum Genet 99:430-6 (2016) PMID:27476651 [PSS5]
Bolling MC et al. Generalized Ichthyotic Peeling Skin Syndrome due to FLG2 Mutations. J Invest Dermatol 138:1881-1884 (2018) PMID:29505760 [PSS6]
Lin Z et al. Loss-of-function mutations in CAST cause peeling skin, leukonychia, acral punctate keratoses, cheilitis, and knuckle pads. Am J Hum Genet 96:440-7 (2015) PMID:25683118 [PLACK]
